Curated chemical-gene interactions, Comparative Toxicogenomics Database (part 9 of 16)
Organism: Mus musculus

- [the compound co-treated with 2,5,2',5'-tetrachlorobiphenyl co-treated with 2,4,5,2',5'-pentachlorobiphenyl co-treated with 2,2',3',4,4',5-hexachlorobiphenyl co-treated with 2,4,5,2',4',5'-hexachlorobiphenyl co-treated with PCB 180] results in increased expression of MCM6 mRNA (PMID 25510870)
- [the compound co-treated with 2,5,2',5'-tetrachlorobiphenyl co-treated with 2,4,5,2',5'-pentachlorobiphenyl co-treated with 2,2',3',4,4',5-hexachlorobiphenyl co-treated with 2,4,5,2',4',5'-hexachlorobiphenyl co-treated with PCB 180] results in decreased expression of MCPT4 mRNA (PMID 25510870)
- [the compound co-treated with 2,5,2',5'-tetrachlorobiphenyl co-treated with 2,4,5,2',5'-pentachlorobiphenyl co-treated with 2,2',3',4,4',5-hexachlorobiphenyl co-treated with 2,4,5,2',4',5'-hexachlorobiphenyl co-treated with PCB 180] results in increased expression of MCPT8 mRNA (PMID 25510870)
- [the compound co-treated with 2,5,2',5'-tetrachlorobiphenyl co-treated with 2,4,5,2',5'-pentachlorobiphenyl co-treated with 2,2',3',4,4',5-hexachlorobiphenyl co-treated with 2,4,5,2',4',5'-hexachlorobiphenyl co-treated with PCB 180] results in decreased expression of MCPT-PS1 mRNA (PMID 25510870)
- [the compound co-treated with 2,5,2',5'-tetrachlorobiphenyl co-treated with 2,4,5,2',5'-pentachlorobiphenyl co-treated with 2,2',3',4,4',5-hexachlorobiphenyl co-treated with 2,4,5,2',4',5'-hexachlorobiphenyl co-treated with PCB 180] results in decreased expression of MCTP1 mRNA (PMID 25510870)
- [the compound co-treated with 2,5,2',5'-tetrachlorobiphenyl co-treated with 2,4,5,2',5'-pentachlorobiphenyl co-treated with 2,2',3',4,4',5-hexachlorobiphenyl co-treated with 2,4,5,2',4',5'-hexachlorobiphenyl co-treated with PCB 180] results in decreased expression of MCU mRNA (PMID 25510870)
- [the compound co-treated with 2,5,2',5'-tetrachlorobiphenyl co-treated with 2,4,5,2',5'-pentachlorobiphenyl co-treated with 2,2',3',4,4',5-hexachlorobiphenyl co-treated with 2,4,5,2',4',5'-hexachlorobiphenyl co-treated with PCB 180] results in increased expression of MDGA1 mRNA (PMID 25510870)
- [the compound co-treated with 2,5,2',5'-tetrachlorobiphenyl co-treated with 2,4,5,2',5'-pentachlorobiphenyl co-treated with 2,2',3',4,4',5-hexachlorobiphenyl co-treated with 2,4,5,2',4',5'-hexachlorobiphenyl co-treated with PCB 180] results in decreased expression of ME3 mRNA (PMID 25510870)
- [the compound co-treated with 2,5,2',5'-tetrachlorobiphenyl co-treated with 2,4,5,2',5'-pentachlorobiphenyl co-treated with 2,2',3',4,4',5-hexachlorobiphenyl co-treated with 2,4,5,2',4',5'-hexachlorobiphenyl co-treated with PCB 180] results in increased expression of MELK mRNA (PMID 25510870)
- [the compound co-treated with 2,5,2',5'-tetrachlorobiphenyl co-treated with 2,4,5,2',5'-pentachlorobiphenyl co-treated with 2,2',3',4,4',5-hexachlorobiphenyl co-treated with 2,4,5,2',4',5'-hexachlorobiphenyl co-treated with PCB 180] results in increased expression of MEOX2 mRNA (PMID 25510870)
- [the compound co-treated with 2,5,2',5'-tetrachlorobiphenyl co-treated with 2,4,5,2',5'-pentachlorobiphenyl co-treated with 2,2',3',4,4',5-hexachlorobiphenyl co-treated with 2,4,5,2',4',5'-hexachlorobiphenyl co-treated with PCB 180] results in decreased expression of METRN mRNA (PMID 25510870)
- [the compound co-treated with 2,5,2',5'-tetrachlorobiphenyl co-treated with 2,4,5,2',5'-pentachlorobiphenyl co-treated with 2,2',3',4,4',5-hexachlorobiphenyl co-treated with 2,4,5,2',4',5'-hexachlorobiphenyl co-treated with PCB 180] results in increased expression of MEX3A mRNA (PMID 25510870)
- [the compound co-treated with 2,5,2',5'-tetrachlorobiphenyl co-treated with 2,4,5,2',5'-pentachlorobiphenyl co-treated with 2,2',3',4,4',5-hexachlorobiphenyl co-treated with 2,4,5,2',4',5'-hexachlorobiphenyl co-treated with PCB 180] results in increased expression of MEX3B mRNA (PMID 25510870)
- [the compound co-treated with 2,5,2',5'-tetrachlorobiphenyl co-treated with 2,4,5,2',5'-pentachlorobiphenyl co-treated with 2,2',3',4,4',5-hexachlorobiphenyl co-treated with 2,4,5,2',4',5'-hexachlorobiphenyl co-treated with PCB 180] results in decreased expression of MFAP3L mRNA (PMID 25510870)
- [the compound co-treated with 2,5,2',5'-tetrachlorobiphenyl co-treated with 2,4,5,2',5'-pentachlorobiphenyl co-treated with 2,2',3',4,4',5-hexachlorobiphenyl co-treated with 2,4,5,2',4',5'-hexachlorobiphenyl co-treated with PCB 180] results in increased expression of MFAP4 mRNA (PMID 25510870)
- [the compound co-treated with 2,5,2',5'-tetrachlorobiphenyl co-treated with 2,4,5,2',5'-pentachlorobiphenyl co-treated with 2,2',3',4,4',5-hexachlorobiphenyl co-treated with 2,4,5,2',4',5'-hexachlorobiphenyl co-treated with PCB 180] results in decreased expression of MFSD4A mRNA (PMID 25510870)
- [the compound co-treated with 2,5,2',5'-tetrachlorobiphenyl co-treated with 2,4,5,2',5'-pentachlorobiphenyl co-treated with 2,2',3',4,4',5-hexachlorobiphenyl co-treated with 2,4,5,2',4',5'-hexachlorobiphenyl co-treated with PCB 180] results in decreased expression of MGAT4E mRNA (PMID 25510870)
- [the compound co-treated with 2,5,2',5'-tetrachlorobiphenyl co-treated with 2,4,5,2',5'-pentachlorobiphenyl co-treated with 2,2',3',4,4',5-hexachlorobiphenyl co-treated with 2,4,5,2',4',5'-hexachlorobiphenyl co-treated with PCB 180] results in decreased expression of MGAT5 mRNA (PMID 25510870)
- [the compound co-treated with 2,5,2',5'-tetrachlorobiphenyl co-treated with 2,4,5,2',5'-pentachlorobiphenyl co-treated with 2,2',3',4,4',5-hexachlorobiphenyl co-treated with 2,4,5,2',4',5'-hexachlorobiphenyl co-treated with PCB 180] results in decreased expression of MGST3 mRNA (PMID 25510870)
- [the compound co-treated with 2,5,2',5'-tetrachlorobiphenyl co-treated with 2,4,5,2',5'-pentachlorobiphenyl co-treated with 2,2',3',4,4',5-hexachlorobiphenyl co-treated with 2,4,5,2',4',5'-hexachlorobiphenyl co-treated with PCB 180] results in increased expression of MHRT mRNA (PMID 25510870)
- [the compound co-treated with 2,5,2',5'-tetrachlorobiphenyl co-treated with 2,4,5,2',5'-pentachlorobiphenyl co-treated with 2,2',3',4,4',5-hexachlorobiphenyl co-treated with 2,4,5,2',4',5'-hexachlorobiphenyl co-treated with PCB 180] results in decreased expression of MICAL2 mRNA (PMID 25510870)
- [the compound co-treated with 2,5,2',5'-tetrachlorobiphenyl co-treated with 2,4,5,2',5'-pentachlorobiphenyl co-treated with 2,2',3',4,4',5-hexachlorobiphenyl co-treated with 2,4,5,2',4',5'-hexachlorobiphenyl co-treated with PCB 180] results in increased expression of MIR17HG mRNA (PMID 25510870)
- [the compound co-treated with 2,5,2',5'-tetrachlorobiphenyl co-treated with 2,4,5,2',5'-pentachlorobiphenyl co-treated with 2,2',3',4,4',5-hexachlorobiphenyl co-treated with 2,4,5,2',4',5'-hexachlorobiphenyl co-treated with PCB 180] results in increased expression of MIRG mRNA (PMID 25510870)
- [the compound co-treated with 2,5,2',5'-tetrachlorobiphenyl co-treated with 2,4,5,2',5'-pentachlorobiphenyl co-treated with 2,2',3',4,4',5-hexachlorobiphenyl co-treated with 2,4,5,2',4',5'-hexachlorobiphenyl co-treated with PCB 180] results in increased expression of MIS18A mRNA (PMID 25510870)
- [the compound co-treated with 2,5,2',5'-tetrachlorobiphenyl co-treated with 2,4,5,2',5'-pentachlorobiphenyl co-treated with 2,2',3',4,4',5-hexachlorobiphenyl co-treated with 2,4,5,2',4',5'-hexachlorobiphenyl co-treated with PCB 180] results in increased expression of MKI67 mRNA (PMID 25510870)
- [the compound co-treated with 2,5,2',5'-tetrachlorobiphenyl co-treated with 2,4,5,2',5'-pentachlorobiphenyl co-treated with 2,2',3',4,4',5-hexachlorobiphenyl co-treated with 2,4,5,2',4',5'-hexachlorobiphenyl co-treated with PCB 180] results in decreased expression of MLIP mRNA (PMID 25510870)
- [the compound co-treated with 2,5,2',5'-tetrachlorobiphenyl co-treated with 2,4,5,2',5'-pentachlorobiphenyl co-treated with 2,2',3',4,4',5-hexachlorobiphenyl co-treated with 2,4,5,2',4',5'-hexachlorobiphenyl co-treated with PCB 180] results in increased expression of MLXIP mRNA (PMID 25510870)
- [the compound co-treated with 2,5,2',5'-tetrachlorobiphenyl co-treated with 2,4,5,2',5'-pentachlorobiphenyl co-treated with 2,2',3',4,4',5-hexachlorobiphenyl co-treated with 2,4,5,2',4',5'-hexachlorobiphenyl co-treated with PCB 180] results in decreased expression of MMAB mRNA (PMID 25510870)
- [the compound co-treated with 2,5,2',5'-tetrachlorobiphenyl co-treated with 2,4,5,2',5'-pentachlorobiphenyl co-treated with 2,2',3',4,4',5-hexachlorobiphenyl co-treated with 2,4,5,2',4',5'-hexachlorobiphenyl co-treated with PCB 180] results in decreased expression of MMP27 mRNA (PMID 25510870)
- [the compound co-treated with 2,5,2',5'-tetrachlorobiphenyl co-treated with 2,4,5,2',5'-pentachlorobiphenyl co-treated with 2,2',3',4,4',5-hexachlorobiphenyl co-treated with 2,4,5,2',4',5'-hexachlorobiphenyl co-treated with PCB 180] results in increased expression of MMP28 mRNA (PMID 25510870)
- [the compound co-treated with 2,5,2',5'-tetrachlorobiphenyl co-treated with 2,4,5,2',5'-pentachlorobiphenyl co-treated with 2,2',3',4,4',5-hexachlorobiphenyl co-treated with 2,4,5,2',4',5'-hexachlorobiphenyl co-treated with PCB 180] results in decreased expression of MOBP mRNA (PMID 25510870)
- [the compound co-treated with 2,5,2',5'-tetrachlorobiphenyl co-treated with 2,4,5,2',5'-pentachlorobiphenyl co-treated with 2,2',3',4,4',5-hexachlorobiphenyl co-treated with 2,4,5,2',4',5'-hexachlorobiphenyl co-treated with PCB 180] results in decreased expression of MOGAT1 mRNA (PMID 25510870)
- [the compound co-treated with 2,5,2',5'-tetrachlorobiphenyl co-treated with 2,4,5,2',5'-pentachlorobiphenyl co-treated with 2,2',3',4,4',5-hexachlorobiphenyl co-treated with 2,4,5,2',4',5'-hexachlorobiphenyl co-treated with PCB 180] results in decreased expression of MPTX1 mRNA (PMID 25510870)
- [the compound co-treated with 2,5,2',5'-tetrachlorobiphenyl co-treated with 2,4,5,2',5'-pentachlorobiphenyl co-treated with 2,2',3',4,4',5-hexachlorobiphenyl co-treated with 2,4,5,2',4',5'-hexachlorobiphenyl co-treated with PCB 180] results in decreased expression of MRAP2 mRNA (PMID 25510870)
- [the compound co-treated with 2,5,2',5'-tetrachlorobiphenyl co-treated with 2,4,5,2',5'-pentachlorobiphenyl co-treated with 2,2',3',4,4',5-hexachlorobiphenyl co-treated with 2,4,5,2',4',5'-hexachlorobiphenyl co-treated with PCB 180] results in increased expression of MRGPRA4 mRNA (PMID 25510870)
- [the compound co-treated with 2,5,2',5'-tetrachlorobiphenyl co-treated with 2,4,5,2',5'-pentachlorobiphenyl co-treated with 2,2',3',4,4',5-hexachlorobiphenyl co-treated with 2,4,5,2',4',5'-hexachlorobiphenyl co-treated with PCB 180] results in decreased expression of MRGPRB1 mRNA (PMID 25510870)
- [the compound co-treated with 2,5,2',5'-tetrachlorobiphenyl co-treated with 2,4,5,2',5'-pentachlorobiphenyl co-treated with 2,2',3',4,4',5-hexachlorobiphenyl co-treated with 2,4,5,2',4',5'-hexachlorobiphenyl co-treated with PCB 180] results in increased expression of MRGPRX2 mRNA (PMID 25510870)
- [the compound co-treated with 2,5,2',5'-tetrachlorobiphenyl co-treated with 2,4,5,2',5'-pentachlorobiphenyl co-treated with 2,2',3',4,4',5-hexachlorobiphenyl co-treated with 2,4,5,2',4',5'-hexachlorobiphenyl co-treated with PCB 180] results in decreased expression of MROH7 mRNA (PMID 25510870)
- [the compound co-treated with 2,5,2',5'-tetrachlorobiphenyl co-treated with 2,4,5,2',5'-pentachlorobiphenyl co-treated with 2,2',3',4,4',5-hexachlorobiphenyl co-treated with 2,4,5,2',4',5'-hexachlorobiphenyl co-treated with PCB 180] results in decreased expression of MS4A13 mRNA (PMID 25510870)
- [the compound co-treated with 2,5,2',5'-tetrachlorobiphenyl co-treated with 2,4,5,2',5'-pentachlorobiphenyl co-treated with 2,2',3',4,4',5-hexachlorobiphenyl co-treated with 2,4,5,2',4',5'-hexachlorobiphenyl co-treated with PCB 180] results in decreased expression of MSH4 mRNA (PMID 25510870)
- [the compound co-treated with 2,5,2',5'-tetrachlorobiphenyl co-treated with 2,4,5,2',5'-pentachlorobiphenyl co-treated with 2,2',3',4,4',5-hexachlorobiphenyl co-treated with 2,4,5,2',4',5'-hexachlorobiphenyl co-treated with PCB 180] results in increased expression of MSH6 mRNA (PMID 25510870)
- [the compound co-treated with 2,5,2',5'-tetrachlorobiphenyl co-treated with 2,4,5,2',5'-pentachlorobiphenyl co-treated with 2,2',3',4,4',5-hexachlorobiphenyl co-treated with 2,4,5,2',4',5'-hexachlorobiphenyl co-treated with PCB 180] results in increased expression of MSR1 mRNA (PMID 25510870)
- [the compound co-treated with 2,5,2',5'-tetrachlorobiphenyl co-treated with 2,4,5,2',5'-pentachlorobiphenyl co-treated with 2,2',3',4,4',5-hexachlorobiphenyl co-treated with 2,4,5,2',4',5'-hexachlorobiphenyl co-treated with PCB 180] results in increased expression of MSS51 mRNA (PMID 25510870)
- [the compound co-treated with 2,5,2',5'-tetrachlorobiphenyl co-treated with 2,4,5,2',5'-pentachlorobiphenyl co-treated with 2,2',3',4,4',5-hexachlorobiphenyl co-treated with 2,4,5,2',4',5'-hexachlorobiphenyl co-treated with PCB 180] results in decreased expression of MTAG2 mRNA (PMID 25510870)
- [the compound co-treated with 2,5,2',5'-tetrachlorobiphenyl co-treated with 2,4,5,2',5'-pentachlorobiphenyl co-treated with 2,2',3',4,4',5-hexachlorobiphenyl co-treated with 2,4,5,2',4',5'-hexachlorobiphenyl co-treated with PCB 180] results in increased expression of MTHFR mRNA (PMID 25510870)
- [the compound co-treated with 2,5,2',5'-tetrachlorobiphenyl co-treated with 2,4,5,2',5'-pentachlorobiphenyl co-treated with 2,2',3',4,4',5-hexachlorobiphenyl co-treated with 2,4,5,2',4',5'-hexachlorobiphenyl co-treated with PCB 180] results in decreased expression of MTM1 mRNA (PMID 25510870)
- [the compound co-treated with 2,5,2',5'-tetrachlorobiphenyl co-treated with 2,4,5,2',5'-pentachlorobiphenyl co-treated with 2,2',3',4,4',5-hexachlorobiphenyl co-treated with 2,4,5,2',4',5'-hexachlorobiphenyl co-treated with PCB 180] results in increased expression of MTMR14 mRNA (PMID 25510870)
- [the compound co-treated with 2,5,2',5'-tetrachlorobiphenyl co-treated with 2,4,5,2',5'-pentachlorobiphenyl co-treated with 2,2',3',4,4',5-hexachlorobiphenyl co-treated with 2,4,5,2',4',5'-hexachlorobiphenyl co-treated with PCB 180] results in decreased expression of MUP6 mRNA (PMID 25510870)
- [the compound co-treated with 2,5,2',5'-tetrachlorobiphenyl co-treated with 2,4,5,2',5'-pentachlorobiphenyl co-treated with 2,2',3',4,4',5-hexachlorobiphenyl co-treated with 2,4,5,2',4',5'-hexachlorobiphenyl co-treated with PCB 180] results in increased expression of MXD3 mRNA (PMID 25510870)
- [the compound co-treated with 2,5,2',5'-tetrachlorobiphenyl co-treated with 2,4,5,2',5'-pentachlorobiphenyl co-treated with 2,2',3',4,4',5-hexachlorobiphenyl co-treated with 2,4,5,2',4',5'-hexachlorobiphenyl co-treated with PCB 180] results in increased expression of MYBL2 mRNA (PMID 25510870)
- [the compound co-treated with 2,5,2',5'-tetrachlorobiphenyl co-treated with 2,4,5,2',5'-pentachlorobiphenyl co-treated with 2,2',3',4,4',5-hexachlorobiphenyl co-treated with 2,4,5,2',4',5'-hexachlorobiphenyl co-treated with PCB 180] results in increased expression of MYCN mRNA (PMID 25510870)
- [the compound co-treated with 2,5,2',5'-tetrachlorobiphenyl co-treated with 2,4,5,2',5'-pentachlorobiphenyl co-treated with 2,2',3',4,4',5-hexachlorobiphenyl co-treated with 2,4,5,2',4',5'-hexachlorobiphenyl co-treated with PCB 180] results in decreased expression of MYH13 mRNA (PMID 25510870)
- [the compound co-treated with 2,5,2',5'-tetrachlorobiphenyl co-treated with 2,4,5,2',5'-pentachlorobiphenyl co-treated with 2,2',3',4,4',5-hexachlorobiphenyl co-treated with 2,4,5,2',4',5'-hexachlorobiphenyl co-treated with PCB 180] results in decreased expression of MYL7 mRNA (PMID 25510870)
- [the compound co-treated with 2,5,2',5'-tetrachlorobiphenyl co-treated with 2,4,5,2',5'-pentachlorobiphenyl co-treated with 2,2',3',4,4',5-hexachlorobiphenyl co-treated with 2,4,5,2',4',5'-hexachlorobiphenyl co-treated with PCB 180] results in increased expression of MYLK2 mRNA (PMID 25510870)
- [the compound co-treated with 2,5,2',5'-tetrachlorobiphenyl co-treated with 2,4,5,2',5'-pentachlorobiphenyl co-treated with 2,2',3',4,4',5-hexachlorobiphenyl co-treated with 2,4,5,2',4',5'-hexachlorobiphenyl co-treated with PCB 180] results in increased expression of MYO19 mRNA (PMID 25510870)
- [the compound co-treated with 2,5,2',5'-tetrachlorobiphenyl co-treated with 2,4,5,2',5'-pentachlorobiphenyl co-treated with 2,2',3',4,4',5-hexachlorobiphenyl co-treated with 2,4,5,2',4',5'-hexachlorobiphenyl co-treated with PCB 180] results in increased expression of MYO1B mRNA (PMID 25510870)
- [the compound co-treated with 2,5,2',5'-tetrachlorobiphenyl co-treated with 2,4,5,2',5'-pentachlorobiphenyl co-treated with 2,2',3',4,4',5-hexachlorobiphenyl co-treated with 2,4,5,2',4',5'-hexachlorobiphenyl co-treated with PCB 180] results in decreased expression of MYO1H mRNA (PMID 25510870)
- [the compound co-treated with 2,5,2',5'-tetrachlorobiphenyl co-treated with 2,4,5,2',5'-pentachlorobiphenyl co-treated with 2,2',3',4,4',5-hexachlorobiphenyl co-treated with 2,4,5,2',4',5'-hexachlorobiphenyl co-treated with PCB 180] results in decreased expression of MYRFL mRNA (PMID 25510870)
- [the compound co-treated with 2,5,2',5'-tetrachlorobiphenyl co-treated with 2,4,5,2',5'-pentachlorobiphenyl co-treated with 2,2',3',4,4',5-hexachlorobiphenyl co-treated with 2,4,5,2',4',5'-hexachlorobiphenyl co-treated with PCB 180] results in increased expression of MYT1 mRNA (PMID 25510870)
- [the compound co-treated with 2,5,2',5'-tetrachlorobiphenyl co-treated with 2,4,5,2',5'-pentachlorobiphenyl co-treated with 2,2',3',4,4',5-hexachlorobiphenyl co-treated with 2,4,5,2',4',5'-hexachlorobiphenyl co-treated with PCB 180] results in decreased expression of N4BP1 mRNA (PMID 25510870)
- [the compound co-treated with 2,5,2',5'-tetrachlorobiphenyl co-treated with 2,4,5,2',5'-pentachlorobiphenyl co-treated with 2,2',3',4,4',5-hexachlorobiphenyl co-treated with 2,4,5,2',4',5'-hexachlorobiphenyl co-treated with PCB 180] results in decreased expression of NAB2 mRNA (PMID 25510870)
- [the compound co-treated with 2,5,2',5'-tetrachlorobiphenyl co-treated with 2,4,5,2',5'-pentachlorobiphenyl co-treated with 2,2',3',4,4',5-hexachlorobiphenyl co-treated with 2,4,5,2',4',5'-hexachlorobiphenyl co-treated with PCB 180] results in increased expression of NABP1 mRNA (PMID 25510870)
- [the compound co-treated with 2,5,2',5'-tetrachlorobiphenyl co-treated with 2,4,5,2',5'-pentachlorobiphenyl co-treated with 2,2',3',4,4',5-hexachlorobiphenyl co-treated with 2,4,5,2',4',5'-hexachlorobiphenyl co-treated with PCB 180] results in decreased expression of NAGS mRNA (PMID 25510870)
- [the compound co-treated with 2,5,2',5'-tetrachlorobiphenyl co-treated with 2,4,5,2',5'-pentachlorobiphenyl co-treated with 2,2',3',4,4',5-hexachlorobiphenyl co-treated with 2,4,5,2',4',5'-hexachlorobiphenyl co-treated with PCB 180] results in decreased expression of NALCN mRNA (PMID 25510870)
- [the compound co-treated with 2,5,2',5'-tetrachlorobiphenyl co-treated with 2,4,5,2',5'-pentachlorobiphenyl co-treated with 2,2',3',4,4',5-hexachlorobiphenyl co-treated with 2,4,5,2',4',5'-hexachlorobiphenyl co-treated with PCB 180] results in decreased expression of NALF2 mRNA (PMID 25510870)
- [the compound co-treated with 2,5,2',5'-tetrachlorobiphenyl co-treated with 2,4,5,2',5'-pentachlorobiphenyl co-treated with 2,2',3',4,4',5-hexachlorobiphenyl co-treated with 2,4,5,2',4',5'-hexachlorobiphenyl co-treated with PCB 180] results in increased expression of NANOS2 mRNA (PMID 25510870)
- [the compound co-treated with 2,5,2',5'-tetrachlorobiphenyl co-treated with 2,4,5,2',5'-pentachlorobiphenyl co-treated with 2,2',3',4,4',5-hexachlorobiphenyl co-treated with 2,4,5,2',4',5'-hexachlorobiphenyl co-treated with PCB 180] results in decreased expression of NAP1L5 mRNA (PMID 25510870)
- [the compound co-treated with 2,5,2',5'-tetrachlorobiphenyl co-treated with 2,4,5,2',5'-pentachlorobiphenyl co-treated with 2,2',3',4,4',5-hexachlorobiphenyl co-treated with 2,4,5,2',4',5'-hexachlorobiphenyl co-treated with PCB 180] results in increased expression of NASP mRNA (PMID 25510870)
- [the compound co-treated with 2,5,2',5'-tetrachlorobiphenyl co-treated with 2,4,5,2',5'-pentachlorobiphenyl co-treated with 2,2',3',4,4',5-hexachlorobiphenyl co-treated with 2,4,5,2',4',5'-hexachlorobiphenyl co-treated with PCB 180] results in decreased expression of NAT8 mRNA (PMID 25510870)
- [the compound co-treated with 2,5,2',5'-tetrachlorobiphenyl co-treated with 2,4,5,2',5'-pentachlorobiphenyl co-treated with 2,2',3',4,4',5-hexachlorobiphenyl co-treated with 2,4,5,2',4',5'-hexachlorobiphenyl co-treated with PCB 180] results in decreased expression of NAT8F2 mRNA (PMID 25510870)
- [the compound co-treated with 2,5,2',5'-tetrachlorobiphenyl co-treated with 2,4,5,2',5'-pentachlorobiphenyl co-treated with 2,2',3',4,4',5-hexachlorobiphenyl co-treated with 2,4,5,2',4',5'-hexachlorobiphenyl co-treated with PCB 180] results in increased expression of NAV2 mRNA (PMID 25510870)
- [the compound co-treated with 2,5,2',5'-tetrachlorobiphenyl co-treated with 2,4,5,2',5'-pentachlorobiphenyl co-treated with 2,2',3',4,4',5-hexachlorobiphenyl co-treated with 2,4,5,2',4',5'-hexachlorobiphenyl co-treated with PCB 180] results in increased expression of NCAPD2 mRNA (PMID 25510870)
- [the compound co-treated with 2,5,2',5'-tetrachlorobiphenyl co-treated with 2,4,5,2',5'-pentachlorobiphenyl co-treated with 2,2',3',4,4',5-hexachlorobiphenyl co-treated with 2,4,5,2',4',5'-hexachlorobiphenyl co-treated with PCB 180] results in increased expression of NCAPG mRNA (PMID 25510870)
- [the compound co-treated with 2,5,2',5'-tetrachlorobiphenyl co-treated with 2,4,5,2',5'-pentachlorobiphenyl co-treated with 2,2',3',4,4',5-hexachlorobiphenyl co-treated with 2,4,5,2',4',5'-hexachlorobiphenyl co-treated with PCB 180] results in increased expression of NCAPG2 mRNA (PMID 25510870)
- [the compound co-treated with 2,5,2',5'-tetrachlorobiphenyl co-treated with 2,4,5,2',5'-pentachlorobiphenyl co-treated with 2,2',3',4,4',5-hexachlorobiphenyl co-treated with 2,4,5,2',4',5'-hexachlorobiphenyl co-treated with PCB 180] results in increased expression of NCAPH mRNA (PMID 25510870)
- [the compound co-treated with 2,5,2',5'-tetrachlorobiphenyl co-treated with 2,4,5,2',5'-pentachlorobiphenyl co-treated with 2,2',3',4,4',5-hexachlorobiphenyl co-treated with 2,4,5,2',4',5'-hexachlorobiphenyl co-treated with PCB 180] results in decreased expression of NDUFA2 mRNA (PMID 25510870)
- [the compound co-treated with 2,5,2',5'-tetrachlorobiphenyl co-treated with 2,4,5,2',5'-pentachlorobiphenyl co-treated with 2,2',3',4,4',5-hexachlorobiphenyl co-treated with 2,4,5,2',4',5'-hexachlorobiphenyl co-treated with PCB 180] results in decreased expression of NDUFA7 mRNA (PMID 25510870)
- [the compound co-treated with 2,5,2',5'-tetrachlorobiphenyl co-treated with 2,4,5,2',5'-pentachlorobiphenyl co-treated with 2,2',3',4,4',5-hexachlorobiphenyl co-treated with 2,4,5,2',4',5'-hexachlorobiphenyl co-treated with PCB 180] results in decreased expression of NDUFV3 mRNA (PMID 25510870)
- [the compound co-treated with 2,5,2',5'-tetrachlorobiphenyl co-treated with 2,4,5,2',5'-pentachlorobiphenyl co-treated with 2,2',3',4,4',5-hexachlorobiphenyl co-treated with 2,4,5,2',4',5'-hexachlorobiphenyl co-treated with PCB 180] results in decreased expression of NECAB1 mRNA (PMID 25510870)
- [the compound co-treated with 2,5,2',5'-tetrachlorobiphenyl co-treated with 2,4,5,2',5'-pentachlorobiphenyl co-treated with 2,2',3',4,4',5-hexachlorobiphenyl co-treated with 2,4,5,2',4',5'-hexachlorobiphenyl co-treated with PCB 180] results in decreased expression of NECAB2 mRNA (PMID 25510870)
- [the compound co-treated with 2,5,2',5'-tetrachlorobiphenyl co-treated with 2,4,5,2',5'-pentachlorobiphenyl co-treated with 2,2',3',4,4',5-hexachlorobiphenyl co-treated with 2,4,5,2',4',5'-hexachlorobiphenyl co-treated with PCB 180] results in decreased expression of NECTIN4 mRNA (PMID 25510870)
- [the compound co-treated with 2,5,2',5'-tetrachlorobiphenyl co-treated with 2,4,5,2',5'-pentachlorobiphenyl co-treated with 2,2',3',4,4',5-hexachlorobiphenyl co-treated with 2,4,5,2',4',5'-hexachlorobiphenyl co-treated with PCB 180] results in increased expression of NEDD4L mRNA (PMID 25510870)
- [the compound co-treated with 2,5,2',5'-tetrachlorobiphenyl co-treated with 2,4,5,2',5'-pentachlorobiphenyl co-treated with 2,2',3',4,4',5-hexachlorobiphenyl co-treated with 2,4,5,2',4',5'-hexachlorobiphenyl co-treated with PCB 180] results in decreased expression of NEFH mRNA (PMID 25510870)
- [the compound co-treated with 2,5,2',5'-tetrachlorobiphenyl co-treated with 2,4,5,2',5'-pentachlorobiphenyl co-treated with 2,2',3',4,4',5-hexachlorobiphenyl co-treated with 2,4,5,2',4',5'-hexachlorobiphenyl co-treated with PCB 180] results in decreased expression of NEFL mRNA (PMID 25510870)
- [the compound co-treated with 2,5,2',5'-tetrachlorobiphenyl co-treated with 2,4,5,2',5'-pentachlorobiphenyl co-treated with 2,2',3',4,4',5-hexachlorobiphenyl co-treated with 2,4,5,2',4',5'-hexachlorobiphenyl co-treated with PCB 180] results in increased expression of NEIL3 mRNA (PMID 25510870)
- [the compound co-treated with 2,5,2',5'-tetrachlorobiphenyl co-treated with 2,4,5,2',5'-pentachlorobiphenyl co-treated with 2,2',3',4,4',5-hexachlorobiphenyl co-treated with 2,4,5,2',4',5'-hexachlorobiphenyl co-treated with PCB 180] results in increased expression of NEK2 mRNA (PMID 25510870)
- [the compound co-treated with 2,5,2',5'-tetrachlorobiphenyl co-treated with 2,4,5,2',5'-pentachlorobiphenyl co-treated with 2,2',3',4,4',5-hexachlorobiphenyl co-treated with 2,4,5,2',4',5'-hexachlorobiphenyl co-treated with PCB 180] results in decreased expression of NELL2 mRNA (PMID 25510870)
- [the compound co-treated with 2,5,2',5'-tetrachlorobiphenyl co-treated with 2,4,5,2',5'-pentachlorobiphenyl co-treated with 2,2',3',4,4',5-hexachlorobiphenyl co-treated with 2,4,5,2',4',5'-hexachlorobiphenyl co-treated with PCB 180] results in decreased expression of NEURL1A mRNA (PMID 25510870)
- [the compound co-treated with 2,5,2',5'-tetrachlorobiphenyl co-treated with 2,4,5,2',5'-pentachlorobiphenyl co-treated with 2,2',3',4,4',5-hexachlorobiphenyl co-treated with 2,4,5,2',4',5'-hexachlorobiphenyl co-treated with PCB 180] results in increased expression of NEUROD4 mRNA (PMID 25510870)
- [the compound co-treated with 2,5,2',5'-tetrachlorobiphenyl co-treated with 2,4,5,2',5'-pentachlorobiphenyl co-treated with 2,2',3',4,4',5-hexachlorobiphenyl co-treated with 2,4,5,2',4',5'-hexachlorobiphenyl co-treated with PCB 180] results in increased expression of NFIB mRNA (PMID 25510870)
- [the compound co-treated with 2,5,2',5'-tetrachlorobiphenyl co-treated with 2,4,5,2',5'-pentachlorobiphenyl co-treated with 2,2',3',4,4',5-hexachlorobiphenyl co-treated with 2,4,5,2',4',5'-hexachlorobiphenyl co-treated with PCB 180] results in increased expression of NFYA mRNA (PMID 25510870)
- [the compound co-treated with 2,5,2',5'-tetrachlorobiphenyl co-treated with 2,4,5,2',5'-pentachlorobiphenyl co-treated with 2,2',3',4,4',5-hexachlorobiphenyl co-treated with 2,4,5,2',4',5'-hexachlorobiphenyl co-treated with PCB 180] results in increased expression of NFYB mRNA (PMID 25510870)
- [the compound co-treated with 2,5,2',5'-tetrachlorobiphenyl co-treated with 2,4,5,2',5'-pentachlorobiphenyl co-treated with 2,2',3',4,4',5-hexachlorobiphenyl co-treated with 2,4,5,2',4',5'-hexachlorobiphenyl co-treated with PCB 180] results in increased expression of NHLH1 mRNA (PMID 25510870)
- [the compound co-treated with 2,5,2',5'-tetrachlorobiphenyl co-treated with 2,4,5,2',5'-pentachlorobiphenyl co-treated with 2,2',3',4,4',5-hexachlorobiphenyl co-treated with 2,4,5,2',4',5'-hexachlorobiphenyl co-treated with PCB 180] results in increased expression of NHLH2 mRNA (PMID 25510870)
- [the compound co-treated with 2,5,2',5'-tetrachlorobiphenyl co-treated with 2,4,5,2',5'-pentachlorobiphenyl co-treated with 2,2',3',4,4',5-hexachlorobiphenyl co-treated with 2,4,5,2',4',5'-hexachlorobiphenyl co-treated with PCB 180] results in increased expression of NIBAN3 mRNA (PMID 25510870)
- [the compound co-treated with 2,5,2',5'-tetrachlorobiphenyl co-treated with 2,4,5,2',5'-pentachlorobiphenyl co-treated with 2,2',3',4,4',5-hexachlorobiphenyl co-treated with 2,4,5,2',4',5'-hexachlorobiphenyl co-treated with PCB 180] results in decreased expression of NKAIN2 mRNA (PMID 25510870)
- [the compound co-treated with 2,5,2',5'-tetrachlorobiphenyl co-treated with 2,4,5,2',5'-pentachlorobiphenyl co-treated with 2,2',3',4,4',5-hexachlorobiphenyl co-treated with 2,4,5,2',4',5'-hexachlorobiphenyl co-treated with PCB 180] results in increased expression of NKD1 mRNA (PMID 25510870)
- [the compound co-treated with 2,5,2',5'-tetrachlorobiphenyl co-treated with 2,4,5,2',5'-pentachlorobiphenyl co-treated with 2,2',3',4,4',5-hexachlorobiphenyl co-treated with 2,4,5,2',4',5'-hexachlorobiphenyl co-treated with PCB 180] results in decreased expression of NLRP2 mRNA (PMID 25510870)
- [the compound co-treated with 2,5,2',5'-tetrachlorobiphenyl co-treated with 2,4,5,2',5'-pentachlorobiphenyl co-treated with 2,2',3',4,4',5-hexachlorobiphenyl co-treated with 2,4,5,2',4',5'-hexachlorobiphenyl co-treated with PCB 180] results in increased expression of NLRP4E mRNA (PMID 25510870)

Compound: 2,4,4'-trichlorobiphenyl (MeSH C081766)
